chromotrope 2R
Homo sapiens, Comparative Toxicogenomics Database, MeSH C070620

Chromotrope 2R binds to protein:
- ALB (PMID 19347248)
